Pathway figure: Opening Pandora’s jar: a primer on the putative roles of CRMP2 in a panoply of neurodegenerative, sensory and motor neuron, and central disorders
Paper: Opening Pandora’s jar: a primer on the putative roles of CRMP2 in a panoply of neurodegenerative, sensory and motor neuron, and central disorders. Rajesh Khanna, et al. Future Neurol. ;7(6):749-771. PMC3539824, F2
Candidate Homo sapiens genes, from OCR of the figure and alias matching: NRP1, FYN, GSK3B, CDK5

Caption: This is a regulated pathway for axon microtubule restructuring that appears to be affected in amyotrophic lateral sclerosis, either by virtue of increased Sema3A expression in terminal Schwann cells near amyotrophic lateral sclerosis-sensitive neuromuscular junctions through aberrant CRMP4a expression, or by sequestration of CRMP2 within axonal inclusion bodies.P: Phosphate group.
